SynGO synapse annotation of Rps14
Organism: Mus musculus
Type: Gene Ontology causal activity model
Rationale: 14/5/2018 Pim rule: NAS_CPLX_2 rationale: Polyribosomes are present in dendritic spines (PMID:12165474, electron microscopy). The ribosome is the central holoenzyme in the process of "translation (GO:0006412)". RS14 is a generally accepted constituent of the ribosome that together with other ribosomal subunits contributes to the intrinsic activity of the ribosomal complex.. No functions of RS14 are known independent from the ribosomal complex. Inference to term "translation (GO:0006412)" occurs_in "postsynapse (GO:0098794:)" is trivial. C_ref CC: PMID:12165474 (dendritic spine head) P_inf CC: SynGO ID #3207 P_inf CC additional: - Biesemann et al.(2014), PMID:24413018, TableS1, prep:synapse - Bayes et al.(2012), PMID:23071613, TableS1, prep:psd - Takamori et al.(2006), PMID:17110340, TableS1, prep:sv - Distler et al.(2014), PMID:25211037, Table S1, prep:synapse - Fernandez et al.(2009), PMID:19455133, TableS1, prep:psd Complex membership: RS14 protein is a fixed member of the 40S ribosomal subunit complex. - Shown in crystal structure (PMID:28138070, see Fig.1, name: us11) - GO annotations to "structural constituent of ribosome (GO:0003735)" (ISO and IEA). Experimental description: "In-depth protein profiling of the postsynaptic density from mouse hippocampus using data-independent acquisition proteomics."

Annotated activities:
1. activity of Rps14 [PMID 25211037]
   part of: translation at postsynapse [PMID 25211037]

Gene products: Rps14